Automatic matches of the figure's words to Homo sapiens gene names (unchecked): IFNR, TRADD, MYD88, TRAF2, TRAF5, TRAF6, PTEN

Caption: Schematic illustration of the co-ordinated activation of pro-inflammatory signalling pathways by TLR ligands and the pro-inflammatory cytokines TNFα, IL-1 and IFN. Adaptor molecules (MyD88, TRADD and TRAF) and receptor associated kinases (RIP, IRAK and JAK) couple to downstream kinase cascades (MAPK; JNK, p38; TAB/TAK, IKK) which regulate the activation of transcription factors (AP-1, NF-κB, CREB and STAT) and the expression of pro-inflammatory genes. A number of negative regulatory mechanisms (shown in red) limit the activation of specific signalling pathways; SOCS targets JAK/STAT and TLR signalling; PTEN and SHIP phosphatases block PI3K; A20 and IKKα negatively regulate the NF-κB pathway; the MAPK phosphatase MKP limits activation of JNK and p38.
Paper: Chronic inflammation: a failure of resolution?. Toby Lawrence, et al. Int J Exp Pathol. 2007 Apr;88(2):85-94. PMC2517296, F1
Pathway figure: The co-ordinated activation of pro-inflammatory signalling pathways by TLR ligands and the pro-inflammatory cytokines TNFA, IL-1 and IFN
